MNXR111464: R07881

Reaction: 4 H(+) (MNXM1) + 2-naphthoic acid (MNXM4298) + CoA (MNXM727276) = 2-naphthoyl-CoA (MNXM739358) + H2O (WATER)
Mass and charge balanced.
EC numbers: 2.8.3.-

The same reaction in each source database:
- KEGG R07881: 2-Naphthoyl-CoA + H2O <=> 2-Naphthoic acid + CoA
- ModelSEED rxn07671 (R07881): H2O + 2-Naphthoyl-CoA = CoA + H+ + 2-Naphthoic acid
- ModelSEED rxn32233 (rxn968_v): H2O + 2-Naphthoyl-CoA = CoA + H+ + 2-Naphthoic acid
